# YdcR regulon

Organism: Acinetobacter baumannii AB0057
Source: RegPrecise 3
Regulator type: Transcription factor
Size: 3 genes in 2 operons
Method: comparative genomics reconstruction; positions are relative to the first gene's start codon

Regulated operons:
- AB57_1669. Site: GCGTGCTATAGTTTT-(9)-ATCTGTAGCTATATA at -260 (score 6.6). Genes: AB57_1669: hypothetical protein.
- PF01654-PF02322. Site: AACTGTTATAGTTTT-(9)-TTCTGTATCTACATA at -377 (score 9). Genes: PF01654 (AB57_1667): Cytochrome d ubiquinol oxidase subunit I (EC 1.10.3.-); PF02322 (AB57_1666): Cytochrome d ubiquinol oxidase subunit II (EC 1.10.3.-).

Regulator family: GntR/MocR
Regulator locus tag: AB57_1664
Regulog: YdcR - Moraxellaceae
